Pathway figure: Recent Advances in Drug Discovery for Triple-Negative Breast Cancer Treatment
Paper: Recent Advances in Drug Discovery for Triple-Negative Breast Cancer Treatment. Domiziana Masci, et al. Molecules. 2023 Nov;28(22). PMC10672974, F13
Automatic matches of the figure's words to Homo sapiens gene names (unchecked): PDK1, IRS1, PTEN, MTOR

Caption: Schematic presentation of PI3K/AKT/mTOR signaling pathway
